SLC25A36 (solute carrier family 25, member 36)
Signalling relations curated in SPIKE. Organism: Homo sapiens.

- Interacts with: PTN (Y2H) [PMID 16169070, 17145710]